delta-1-piperidine-6-carboxylic acid
Primates, Comparative Toxicogenomics Database, MeSH C008919

Interactions in context:
- PIPOX protein results in increased chemical synthesis of delta-1-piperidine-6-carboxylic acid (PMID 10772957)
